Integrin regulation of angiogenic signaling
The role of integrins in inflammation and angiogenesis. Olachi J. Mezu-Ndubuisi, et al. Pediatr Res. 2021;89(7):1619-1626. PMC8249239, F3

The schematic shows the interaction between the signaling pathways regulated by αβ integrins and the VEGF receptor. VEGF-A promotes angiogenesis through VEGF receptor-2 (VEGFR2), a tyrosine kinase receptor expressed by endothelial cells. When VEGF-A binds to VEGFR2, numerous intracellular signaling pathways are activated, such as phosphatidylinositol 3-kinase (PI3K), extracellular signal-regulated kinase (Erk), focal adhesion kinase (FAK), c-Src family, and paxillin, a signal transduction adaptor protein associated with focal adhesion., Specifically, FAK phosphorylates its substrate, paxillin, which activates ERK signaling. When integrins activate the tyrosine phosphorylation of FAK, it binds to signaling structural proteins, PI3K, and paxillin. Src family kinases (SFKs) play a critical role in cell adhesion, survival, and angiogenesis, interact with VEGF receptor, regulate gene expression of angiogenic growth factors, modulate cell proliferation via the mitogen-activated protein kinases (MAPK)-ERK pathway, and interact with integrins to regulate cell adhesion and migration. ECM extracellular matrix, VEGF vascular endothelial growth factor.

Candidate Homo sapiens genes, from OCR of the figure and alias matching: VEGFA, HSD11B2, SRC, FGR, FYN, YES1, PTK2, PIK3CA, PIK3CB, PIK3CD, PIK3CG, PIK3R3, PIK3R4, PIK3R5, PIK3R6, PIK3R1, PIK3R2, MAPK3, MAPK1, KDR
